MLKL: innate immunity interactions
Curated in InnateDB. Organism: Homo sapiens.

RIPK3 interacts with MLKL (physical association). anti tag coimmunoprecipitation, PMID 22265413; coimmunoprecipitation, fibroblast, connective tissue, PMID 23612963; anti tag coimmunoprecipitation, PMID 24316671